Causal activity model. Organism: Homo sapiens, Rift valley fever virus (STRAIN ZH-548 M12).

1. protein-macromolecule adaptor activity, enabled by NSS [direct assay: PMID 24403578]
   input: GTF2H1 [PMID 24403578]; FBXO3 [PMID 24403578]
   occurs in: host cell nucleus [PMID 24403578]
   part of: symbiont-mediated suppression of host interferon-mediated signaling pathway [PMID 24403578]
   provides input for step 2 (FBXO3 ubiquitin-like ligase-substrate adaptor activity) [direct assay: PMID 24403578]

2. ubiquitin-like ligase-substrate adaptor activity, enabled by FBXO3 (part of SCF ubiquitin ligase complex) [direct assay: PMID 24403578]
   input: GTF2H1 [PMID 24403578]
   occurs in: nucleus [PMID 18809579]
   part of: SCF-dependent proteasomal ubiquitin-dependent protein catabolic process (part of obsolete suppression by virus of host intracellular interferon activity) [PMID 24403578]
   indirectly negatively regulates (-) step 3 (transcription factor TFIIH core complex RNA polymerase II general transcription initiation factor activity) [direct assay: PMID 24403578]

3. RNA polymerase II general transcription initiation factor activity, enabled by transcription factor TFIIH core complex [direct assay: PMID 24403578]
   occurs in: nucleus [PMID 8692841]
   part of: transcription by RNA polymerase II [PMID 8692841]

Gene products: FBXO3, GTF2H1, NSS

Model: RVFV NSs-FBXO3 E3 ligase mediates TFIIH complex degradation. (Human)